Adenosylcobalamin biosynthesis in Bacteroides fragilis (strain YCH46)

Class: Cofactor biosynthesis

Member: Cobyric acid synthase, gene cobQ (BF2491), UniProt Q64TD9
  Function: Catalyzes amidations at positions B, D, E, and G on adenosylcobyrinic A,C-diamide. NH(2) groups are provided by glutamine, and one molecule of ATP is hydrogenolyzed for each amidation.
  Evidence for the pathway: by sequence model
